MNXR129992: thioredoxin-disulfide reductase (NADPH)

Reaction: 1,4-naphthoquinone (MNXM1363365) + 2 NADPH (MNXM738702) = 2 NADP(+) (MNXM5) + naphthalene-1,4-diol (MNXM6355)
Not balanced or not checked.
EC numbers: 1.1.1; 1.8.1.9 (thioredoxin-disulfide reductase (NADPH))

The same reaction in each source database:
- SABIO-RK 10735: 2 H+ + 2 NADPH + 1,4-Naphthoquinone = 2 NADP+ + Hydronaphthoquinone
